Pathway figure: Ferulic acid and N-Feruloylserotonin ameliorate LPS-induced intestinal inflammation via modulation of gut microbiota, metabolome, and transcriptome
Paper: Ferulic acid and N-Feruloylserotonin ameliorate LPS-induced intestinal inflammation via modulation of gut microbiota, metabolome, and transcriptome. Xiangdong Hu, et al. Front Microbiol. 2025;16(NA). PMC12321762, F8
Possible Homo sapiens genes, matched automatically to the figure's text: AREG, KDR, CCR1, CCL8, CCR2, GRB2, RELN, CXCR3, SRC, SHE
Possible Mus musculus genes, matched automatically to the figure's text: Areg, Kdr, Ccr1, ras, Ccl8, Ccr2, Grb2, Reln, Ccl9, Cxcr3, Src, She

Caption: The signaling pathways involved in differentially expressed genes co-regulated by CTRL vs LPS and NFS vs LPS groups
